Organism: Homo sapiens

Regulation collected from pathway and interaction resources:
1. PAK1 (Serine/threonine-protein kinase PAK 1) inhibits [this gene product] [Adhesome, HPRD, HPRD-phos, Kinexus, PhosphoNetworks, PhosphoPoint, PhosphoSite, REACH, RLIMS-P, SIGNOR, Sparser, dbPTM, iPTMnet, phosphoELM; PMID 14970201, 18669648, 20406887, 22072711, 24352660, 19667072, 28096473, 28301299, 29036929, 33508039, 17488622, 19690332]
2. RHOA (Transforming protein RhoA) activates [this gene product] [Adhesome, BioGRID, HINT, HPRD, HuRI, IntAct, SPIKE; PMID 10592173, 22072711, 24525234, 9857026, 33961781, 34591642, 32296183, 16189514]
3. AURKA (Aurora kinase A) inhibits [this gene product] [PhosphoSite, SIGNOR, Sparser, dbPTM, iPTMnet; PMID 14970201, 15827085, 17488622, 33762326, 18669648, 19690332]
4. MAPK3 (Mitogen-activated protein kinase 3) activates [this gene product] [HPRD, Kinexus, PhosphoSite, REACH, SIGNOR, iPTMnet; PMID 18211802, 19261619, 24043311, 28096473]
5. MARK2 (Serine/threonine-protein kinase MARK2) inhibits [this gene product] [HINT, HPRD, PhosphoSite, REACH, RLIMS-P, SIGNOR, iPTMnet, phosphoELM; PMID 19615732, 21513698, 22072711]
6. RAC1 (Ras-related C3 botulinum toxin substrate 1) activates [this gene product] [Adhesome, HPRD, SPIKE; PMID 11595749, 9857026, 16189514]
7. MAPK1 (Mitogen-activated protein kinase 1) activates [this gene product] [Adhesome, BioGRID, HPRD, Kinexus, PhosphoSite, SIGNOR, iPTMnet; PMID 18211802, 19261619]
8. MARK3 (MAP/microtubule affinity-regulating kinase 3) activates [this gene product] [HINT, PhosphoSite, RLIMS-P, SIGNOR, Sparser; PMID 29089450, 32707033]
9. PAK4 (Serine/threonine-protein kinase PAK 4) inhibits [this gene product] [HPRD, PhosphoSite, SIGNOR, dbPTM, iPTMnet, phosphoELM; PMID 23125951, 15827085]
10. AURKB (Aurora kinase B) inhibits [this gene product] [SIGNOR; PMID 17488622]
11. CAMK1 (Calcium/calmodulin-dependent protein kinase type 1) activates [this gene product] [REACH, SIGNOR, Sparser; PMID 28652571]
12. CCNB1+CDK1 complex inhibits [this gene product] [SIGNOR; PMID 17488622]
13. CGN (Cingulin) inhibits [this gene product] [HPRD, KEGG; PMID 15866167]
14. CHEK1 (Serine/threonine-protein kinase Chk1) acts on [this gene product] [HPRD, PhosphoSite, iPTMnet; PMID 21513698]
15. DYNLT1 (Dynein light chain Tctex-type 1) inhibits [this gene product] [SIGNOR; PMID 29089450]
16. NEK9 (Serine/threonine-protein kinase Nek9) activates [this gene product] [SIGNOR; PMID 33500736]
17. PKN1 (Serine/threonine-protein kinase N1) inhibits [this gene product] [SIGNOR, iPTMnet; PMID 14970201]
18. PPP1R9A (Neurabin-1) activates [this gene product] [SIGNOR; PMID 15996550]
19. PPP1R9B (Neurabin-2) activates [this gene product] [SIGNOR; PMID 15996550]
20. SRC (Proto-oncogene tyrosine-protein kinase Src) activates [this gene product] [PhosphoSite, SIGNOR; PMID 31420453]
21. Signalling regulators without a cited paper, each acts on [this gene product]: CDK1 [PhosphoSite]
22. Signalling regulators without a cited paper, each inhibits [this gene product]: CGNL1 [KEGG]
23. Signalling regulators without a cited paper, each activates [this gene product]: GNB1, INPP5A [Cui2007, Wang]; PTK2 [KEGG]; TP53 [Wang]
24. Phosphorylation at Thr103 by CAMK1 [REACH, SIGNOR, Sparser; PMID 28652571]
25. Phosphorylation at Ser143 by PAK4 [dbPTM; PMID 15827085]; MARK2 [PhosphoSite]
26. Phosphorylation at Ser151 by MARK3 [PhosphoSite, RLIMS-P, SIGNOR, Sparser; PMID 29089450]
27. Phosphorylation at Ser172 by MARK2 [PhosphoSite]; CHEK1 [HPRD, PhosphoSite]
28. Phosphorylation at Ser186 by MARK2 [PhosphoSite]
29. Phosphorylation at Tyr198 by SRC [PhosphoSite, SIGNOR; PMID 31420453]
30. Phosphorylation at Thr678 by MAPK1 [KEA; PMID 18211802]; MAPK3 [KEA, PhosphoSite; PMID 18211802]
31. Phosphorylation at Thr679 by MAPK3 [HPRD, PhosphoSite, REACH, SIGNOR; PMID 18211802, 28096473]; MAPK1 [HPRD, PhosphoSite, SIGNOR; PMID 19261619]
32. Phosphorylation at Ser858 by PAK1 [HPRD, KEA, PhosphoNetworks; PMID 14970201, 18669648]
33. Phosphorylation at Ser885 by PAK1 [KEA, PhosphoSite, phosphoELM; PMID 14970201]; PAK4 [PhosphoSite]; MARK2 [PhosphoSite]
34. Phosphorylation at Ser886 by PAK1 [HPRD, PhosphoSite, REACH, RLIMS-P, SIGNOR, Sparser, dbPTM, phosphoELM; PMID 14970201, 18669648, 17488622, 19667072, 28096473, 28301299, 29036929, 33508039, 19690332]; AURKA [HPRD, PhosphoSite, REACH, RLIMS-P, SIGNOR, Sparser, dbPTM, phosphoELM; PMID 14970201, 18669648, 17488622, 19667072, 28096473, 28301299, 29036929, 33508039, 19690332]; PKN1 [SIGNOR; PMID 14970201]; MARK2 [HPRD, PhosphoSite, REACH, SIGNOR, phosphoELM; PMID 22072711]; PAK4 [HPRD, PhosphoSite, phosphoELM]
35. Phosphorylation at Ser896 by PAK4 [dbPTM; PMID 15827085]
36. Phosphorylation at Ser959 by MARK2 [PhosphoSite]; MAPK3 [PhosphoSite]
37. Phosphorylation at Ser960 by AURKA [SIGNOR; PMID 17488622]; MARK2 [HPRD, PhosphoSite, REACH, RLIMS-P, SIGNOR; PMID 22072711]; CDK1 [PhosphoSite, SIGNOR; PMID 17488622]; CCNB1 [PhosphoSite, SIGNOR; PMID 17488622]; AURKB [SIGNOR; PMID 17488622]
38. Binding partners, no direction known: PPP2R5A [ELM, HINT; PMID 27453045, 24525234, 33961781]; RPP25L [HINT, HuRI, IntAct; PMID 33961781, 25416956, 31515488, 32296183]; TUBB [Cui2007, Wang]; YWHAE [HINT, HPRD, IntAct, SPIKE; PMID 35271311, 36931259, 14970201, 16189514]; YWHAG [DOMINO, HINT, HPRD, IntAct, SPIKE; PMID 15324660, 17353931, 33961781, 36931259, 17145710]; YWHAZ [HINT, HPRD, IntAct, SPIKE; PMID 14970201, 15161933, 33961781, 35271311, 36931259]

Intercellular roles and location: intracellular, tight junction
NetPath pathways: T Cell Receptor (TCR); Tumor necrosis factor (TNF) alpha

Target: ARHGEF2
Identifier: Q92974
Protein name: Rho guanine nucleotide exchange factor 2